Organism: Homo sapiens

Subunits:
DNA mismatch repair protein Mlh1 (MLH1, UniProt P40692). Heterodimerizes with PMS2 to form MutL alpha, a component of the post-replicative DNA mismatch repair system (MMR). DNA repair is initiated by MutS alpha (MSH2-MSH6) or MutS beta (MSH2-MSH6) binding to a dsDNA mismatch, then MutL alpha is recruited to the heteroduplex. Assembly of the MutL-MutS-heteroduplex ternary complex in presence of RFC and PCNA is sufficient to activate endonuclease activity of PMS2. It introduces single-strand breaks near the mismatch and thus generates new entry points for the exonuclease EXO1 to degrade the strand containing the mismatch. DNA methylation would prevent cleavage and therefore assure that only the newly mutated DNA strand is going to be corrected. MutL alpha (MLH1-PMS2) interacts physically with the clamp loader subunits of DNA polymerase III, suggesting that it may play a role to recruit the DNA polymerase III to the site of the MMR. Also implicated in DNA damage signaling, a process which induces cell cycle arrest and can lead to apoptosis in case of major DNA damages. Heterodimerizes with MLH3 to form MutL gamma which plays a role in meiosis.
DNA mismatch repair protein Msh2 (MSH2, UniProt P43246). Component of the post-replicative DNA mismatch repair system (MMR). Forms two different heterodimers: MutS alpha (MSH2-MSH6 heterodimer) and MutS beta (MSH2-MSH3 heterodimer) which binds to DNA mismatches thereby initiating DNA repair. When bound, heterodimers bend the DNA helix and shields approximately 20 base pairs. MutS alpha recognizes single base mismatches and dinucleotide insertion-deletion loops (IDL) in the DNA. MutS beta recognizes larger insertion-deletion loops up to 13 nucleotides long. After mismatch binding, MutS alpha or beta forms a ternary complex with the MutL alpha heterodimer, which is thought to be responsible for directing the downstream MMR events, including strand discrimination, excision, and resynthesis. ATP binding and hydrolysis play a pivotal role in mismatch repair functions. The ATPase activity associated with MutS alpha regulates binding similar to a molecular switch: mismatched DNA provokes ADP-->ATP exchange, resulting in a discernible conformational transition that converts MutS alpha into a sliding clamp capable of hydrolysis-independent diffusion along the DNA backbone. This transition is crucial for mismatch repair. MutS alpha may also play a role in DNA homologous recombination repair. In melanocytes may modulate both UV-B-induced cell cycle regulation and apoptosis.
Mismatch repair endonuclease PMS2 (PMS2, UniProt P54278), EC 3.1.-.-. Component of the post-replicative DNA mismatch repair system (MMR). Heterodimerizes with MLH1 to form MutL alpha. DNA repair is initiated by MutS alpha (MSH2-MSH6) or MutS beta (MSH2-MSH6) binding to a dsDNA mismatch, then MutL alpha is recruited to the heteroduplex. Assembly of the MutL-MutS-heteroduplex ternary complex in presence of RFC and PCNA is sufficient to activate endonuclease activity of PMS2. It introduces single-strand breaks near the mismatch and thus generates new entry points for the exonuclease EXO1 to degrade the strand containing the mismatch. DNA methylation would prevent cleavage and therefore assure that only the newly mutated DNA strand is going to be corrected. MutL alpha (MLH1-PMS2) interacts physically with the clamp loader subunits of DNA polymerase III, suggesting that it may play a role to recruit the DNA polymerase III to the site of the MMR. Also implicated in DNA damage signaling, a process which induces cell cycle arrest and can lead to apoptosis in case of major DNA damages.

Enzyme or complex: MSH2-MLH1-PMS2 DNA-repair initiation complex